furfuryl alcohol (cpd24179) in ModelSEED biochemistry

formula C5H6O2, charge 0, mass 98.0; SMILES OCc1ccco1; InChIKey XPFVYQJUAUNWIW-UHFFFAOYSA-N

Synonyms: 2-Furancarbinol; 2-Furanmethanol

KEGG C20441; MetaCyc CPD-14102

Consumed in:
- NAD + furfuryl alcohol <=> NADH + H+ + Furfural (rxn23384, EC 1.1.1.1)
- furfuryl alcohol + NAD-P-OR-NOP <=> H+ + Furfural + NADH-P-OR-NOP (rxn23388, EC 1.1.1.-)
- NADP + furfuryl alcohol <=> NADPH + H+ + Furfural (rxn37178, EC 1.1.1.-)